# D-ribitol-5-phosphate cytidylyltransferase
KEGG ortholog K21031
Symbol: ISPD
EC: 2.7.7.40

## Reactions catalysed
  CTP + D-Ribitol 5-phosphate <=> Diphosphate + CDP-ribitol (R02921)

## Pathways
  Pentose and glucuronate interconversions (map00040)
  Mannose type O-glycan biosynthesis (map00515)
  Metabolic pathways (map01100)

## Modules
  O-glycan biosynthesis, mannose type (core M3) (M00872)

## Diseases
  Muscular dystrophy-dystroglycanopathy type A (H00120)
  Limb-girdle muscular dystrophy (H00593)
  Muscular dystrophy-dystroglycanopathy type C (H01959)
  Muscular dystrophy-dystroglycanopathy (H02307)

## Functional classification
  Enzymes > 2. Transferases > 2.7  Transferring phosphorus-containing groups > 2.7.7  Nucleotidyltransferases > 2.7.7.40  D-ribitol-5-phosphate cytidylyltransferase

## Genes in model organisms
  Homo sapiens (human): CRPPA
  Mus musculus (house mouse): Crppa
  Rattus norvegicus (rat): Crppa
  Danio rerio (zebrafish): crppa

## Cross-references
  GO: 0047349

## References
  Kanagawa M et al. Identification of a Post-translational Modification with Ribitol-Phosphate and Its Defect in Muscular Dystrophy. Cell Rep 14:2209-23 (2016) doi:10.1016/j.celrep.2016.02.017
